Rapoport-Luebering glycolytic shunt
Source: HumanCyc, through Pathway Commons. Organism: Homo sapiens.
Genes (4): BPGM, MINPP1, PGAM1, PGAM2
Small molecules (4): 2,3-bisphosphonato-D-glycerate(5-); 2-phosphonato-D-glycerate(3-); 3-phosphonato-D-glycerate(3-); 3-phosphonato-D-glyceroyl phosphate(4-)
These relations were computed from reaction records, so a cited paper may support only one of the underlying steps.

Binary relations derived from the pathway's reactions:
BPGM catalyses a step that precedes the step catalysed by MINPP1 [PMID 8440681, 18413611].
MINPP1 catalyses a step that precedes the step catalysed by BPGM [PMID 18413611, 21045285]; PGAM1, PGAM2 [PMID 2543188, 18413611].
Each of PGAM1, PGAM2 catalyses a step that precedes the step catalysed by MINPP1 [PMID 2543188, 18413611].
3-phosphonato-D-glyceroyl phosphate(4-) is consumed under control of BPGM [PMID 4555506, 5687724, 8440681, 15949708, 17052986]; PGAM1 [PMID 2543188, 15949708, 17052986]; PGAM2 [PMID 2543188].
2,3-bisphosphonato-D-glycerate(5-) is consumed under control of MINPP1 [PMID 18413611].
3-phosphonato-D-glyceroyl phosphate(4-) is used to produce 2,3-bisphosphonato-D-glycerate(5-) [PMID 15949708, 17052986].
2,3-bisphosphonato-D-glycerate(5-) is used to produce 2-phosphonato-D-glycerate(3-).
3-phosphonato-D-glycerate(3-) is used to produce 2,3-bisphosphonato-D-glycerate(5-).
BPGM controls production of 2,3-bisphosphonato-D-glycerate(5-) [PMID 8440681, 15949708, 17052986].
MINPP1 controls production of 2-phosphonato-D-glycerate(3-) [PMID 18413611].
PGAM1 controls production of 2,3-bisphosphonato-D-glycerate(5-) [PMID 2543188, 15949708, 17052986].
PGAM2 controls production of 2,3-bisphosphonato-D-glycerate(5-) [PMID 2543188].